Naphthalene degradation: steps and enzymes across species

Class: Aromatic compound metabolism. Curated in 7 organisms.

Members:
- Naphthalene 1,2-dioxygenase system, large oxygenase component (EC 1.14.12.12), 5 proteins: naphthalene + NADH + O2 + H(+) = (1R,2S)-1,2-dihydronaphthalene-1,2-diol + NAD(+)
- Naphthalene 1,2-dioxygenase system, small oxygenase component, 5 proteins
- 1,2-dihydroxynaphthalene dioxygenase (EC 1.13.11.56), 5 proteins: naphthalene-1,2-diol + O2 = 2-hydroxychromene-2-carboxylate + H(+)
- Trans-O-hydroxybenzylidenepyruvate hydratase-aldolase (EC 4.1.2.45), 5 proteins: (3E)-4-(2-hydroxyphenyl)-2-oxobut-3-enoate + H2O = salicylaldehyde + pyruvate
- Naphthalene 1,2-dioxygenase system, ferredoxin component, 4 proteins
- Gentisate 1,2-dioxygenase (EC 1.13.11.4), 2 proteins: 2,5-dihydroxybenzoate + O2 = 3-maleylpyruvate + H(+)
- 1,2-dihydroxy-1,2-dihydronaphthalene dehydrogenase (EC 1.3.1.29, 1.3.1.60), 2 proteins: (1R,2S)-1,2-dihydronaphthalene-1,2-diol + NAD(+) = naphthalene-1,2-diol + NADH + H(+); cis-1,2-dihydroxy-1,2-dihydrodibenzothiophene + NAD(+) = 1,2-dihydroxydibenzothiophene + NADH + H(+)
- 2-hydroxychromene-2-carboxylate isomerase (EC 5.99.1.4), 2 proteins: 2-hydroxychromene-2-carboxylate = (3E)-4-(2-hydroxyphenyl)-2-oxobut-3-enoate
- Salicylaldehyde dehydrogenase (EC 1.2.1.65), 2 proteins: salicylaldehyde + NAD(+) + H2O = salicylate + NADH + 2 H(+)
- Salicylate hydroxylase (EC 1.14.13.1), 2 proteins: salicylate + NADH + O2 + 2 H(+) = catechol + CO2 + NAD(+) + H2O
- Naphthalene 1,2-dioxygenase/salicylate 5-hydroxylase systems, ferredoxin--NAD(P)(+), reductase component (EC 1.18.1.7), 1 protein: 2 reduced [2Fe-2S]-[ferredoxin] + NAD(+) + H(+) = 2 oxidized [2Fe-2S]-[ferredoxin] + NADH; 2 reduced [2Fe-2S]-[ferredoxin] + NADP(+) + H(+) = 2 oxidized [2Fe-2S]-[ferredoxin] + NADPH
- Naphthalene 1,2-dioxygenase/salicylate 5-hydroxylase systems, ferredoxin component, 1 protein
- 1,2-dihydroxy-1,2-dihydronaphthalene dehydrogenase (EC 1.3.1.29), 1 protein: (1R,2S)-1,2-dihydronaphthalene-1,2-diol + NAD(+) = naphthalene-1,2-diol + NADH + H(+)
- Salicylate 5-hydroxylase, large oxygenase component (EC 1.14.13.172), 1 protein: salicylate + NADH + O2 + H(+) = 2,5-dihydroxybenzoate + NAD(+) + H2O
- Salicylate 5-hydroxylase, small oxygenase component (EC 1.14.13.172), 1 protein: salicylate + NADH + O2 + H(+) = 2,5-dihydroxybenzoate + NAD(+) + H2O
- Fumarylpyruvate hydrolase (EC 3.7.1.20), 1 protein: 3-fumarylpyruvate + H2O = fumarate + pyruvate + H(+)
- Maleylpyruvate isomerase (EC 5.2.1.4), 1 protein: 3-maleylpyruvate = 3-fumarylpyruvate
- 4-hydroxy-2-oxovalerate aldolase (EC 4.1.3.39), 1 protein: (S)-4-hydroxy-2-oxopentanoate = acetaldehyde + pyruvate
- Dibenzothiophene metabolism operon protein NahQ/DoxH, 1 protein
- Naphthalene 1,2-dioxygenase system ferredoxin--NAD(P)(+), reductase component (EC 1.18.1.7), 1 protein: 2 reduced [2Fe-2S]-[ferredoxin] + NAD(+) + H(+) = 2 oxidized [2Fe-2S]-[ferredoxin] + NADH; 2 reduced [2Fe-2S]-[ferredoxin] + NADP(+) + H(+) = 2 oxidized [2Fe-2S]-[ferredoxin] + NADPH
- Dibenzothiophene metabolism operon protein DoxH, 1 protein
- Dibenzothiophene metabolism operon protein PahQ, 1 protein
